EC 1.1.3.9: galactose oxidase

Reaction catalysed:
- D-galactose + O2 = D-galacto-hexodialdose + H2O2
Other names: beta-galactose oxidase
Class: Oxidoreductases (EC 1.-.-.-) > Acting on the CH-OH group of donors (EC 1.1.-.-) > With oxygen as acceptor (EC 1.1.3.-)
Rhea reactions: D-galactose + O2 = D-galacto-hexodialdose + H2O2 (RHEA:24160)
Cofactors recorded on its proteins: Cu(2+) (2)

Swiss-Prot proteins (2 in 2 organisms):
- Gibberella zeae (Wheat head blight fungus) (Fusarium graminearum): GAOA (P0CS93)
- Gibberella zeae (strain ATCC MYA-4620 / CBS 123657 / FGSC 9075 / NRRL 31084 / PH-1) (Wheat head blight fungus) (Fusarium graminearum): GAOA (I1S2N3)
